elloramycin biosynthesis (MetaCyc pathway; reactions matched in BKMS-react)

- 8-demethyl-8-alpha-L-rhamnosyl tetracenomycin-C 2'-O-methyltransferase (EC 2.1.1.305): S-adenosyl-L-methionine + 8-demethyl-8-alpha-L-rhamnosyltetracenomycin C = S-adenosyl-L-homocysteine + 8-demethyl-8-(2-O-methyl-alpha-L-rhamnosyl)tetracenomycin C
   note: natural substrates
   ids: MetaCyc RXN-15405; BRENDA BR50857
- 8-demethyl-8-(2-methoxy-alpha-L-rhamnosyl)tetracenomycin-C 3'-O-methyltransferase (EC 2.1.1.306): S-adenosyl-L-methionine + 8-demethyl-8-(2-O-methyl-alpha-L-rhamnosyl)tetracenomycin C = S-adenosyl-L-homocysteine + 8-demethyl-8-(2,3-di-O-methyl-alpha-L-rhamnosyl)tetracenomycin C
   note: natural substrates
   ids: MetaCyc RXN-15404; BRENDA BR50858
- 8-demethyl-8-(2,3-dimethoxy-alpha-L-rhamnosyl)tetracenomycin-C 4'-O-methyltransferase (EC 2.1.1.307): S-adenosyl-L-methionine + 8-demethyl-8-(2,3-di-O-methyl-alpha-L-rhamnosyl)tetracenomycin C = S-adenosyl-L-homocysteine + 8-demethyl-8-(2,3,4-tri-O-methyl-alpha-L-rhamnosyl)tetracenomycin C
   note: natural substrates
   ids: MetaCyc RXN-15403; BRENDA BR50859
-  (EC 2.1.1): S-Adenosyl-L-methionine + 8-Demethyl-8-(2,3,4-tri-O-methyl-alpha-L-rhamnosyl)tetracenomycin C <=> S-Adenosyl-L-homocysteine + Elloramycin A
   note: natural substrates
   ids: MetaCyc RXN-15402
-  (EC 2.1.1): S-Adenosyl-L-methionine + Tetracenomycin B3 <=> S-Adenosyl-L-homocysteine + Tetracenomycin B2
   note: natural substrates
   ids: KEGG R06713; MetaCyc RXN-15408
-  (EC 2.1.1): S-adenosyl-L-methionine + tetracenomycin D3 = tetracenomycin B3 + S-adenosyl-L-homocysteine
   note: natural substrates
   ids: MetaCyc RXN-15409
- 8-demethyltetracenomycin C L-rhamnosyltransferase (EC 2.4.1.331): dTDP-beta-L-rhamnose + 8-demethyltetracenomycin C = dTDP + 8-demethyl-8-alpha-L-rhamnosyltetracenomycin C
   note: natural substrates
   ids: MetaCyc RXN-15406; BRENDA BR50871
- no enzyme assigned: acetyl-CoA + malonyl-CoA + H2O + H+ = 3,5,7,9,11,13,15,17,19-nonaoxoicosanoate + coenzyme A + CO2
   note: natural substrates
   ids: MetaCyc RXN-11975
- tetracenomycin A2 monooxygenase-dioxygenase (EC 1.14.13.200): tetracenomycin B2 + 2 O2 + 2 NADPH + 2 H+ = 8-demethyl tetracenomycin C + 2 NADP+ + H2O
   note: It has been shown that the 4- and 12a-OH groups of the products are derived from two separate dioxygen molecules, while the 4a-OH group is derived from a water molecule |CITS: [11009387]|. Thus water is both used as a substrate and formed from molecular oxygen during catalysis.; natural substrates
   ids: MetaCyc RXN-15407; BRENDA BS429406
- no enzyme assigned: 3,5,7,9,11,13,15,17,19-nonaoxoicosanoate = 3,5-dioxo-6-[4,5,7-trihydroxy-3-(3-oxobutanoyl)naphthalen-2-yl]hexanoate + H2O
   note: natural substrates
   ids: MetaCyc RXN-15413
- no enzyme assigned: 3,5-dioxo-6-[4,5,7-trihydroxy-3-(3-oxobutanoyl)naphthalen-2-yl]hexanoate = tetracenomycin F2 + H2O
   note: natural substrates
   ids: MetaCyc RXN-15412
- tetracenomycin F2 cyclase (EC 4.2.1.154): tetracenomycin F2 = tetracenomycin F1 + H2O
   note: natural substrates
   ids: KEGG R06699; MetaCyc RXN-15056; BRENDA BR51058
- tetracenomycin-F1 monooxygenase (EC 1.13.12.21): tetracenomycin F1 + O2 = tetracenomycin D3 + H2O
   note: natural substrates
   ids: KEGG R06700; MetaCyc RXN-14695; BRENDA BR50567
Gene names in square brackets are Swiss-Prot proteins with that EC number.